# (Gal)1 (GalNAc)1 (GlcNAc)1 (LFuc)1
KEGG glycan G11123

[Properties]
Mass: 732.7
Composition: (Gal)1 (GalNAc)1 (GlcNAc)1 (LFuc)1

[Cross-references]
GlyTouCan: G74793LO
JCGGDB: JCGG-STR015387

[References]
Guerardel Y et al. Identification of the blood group Lewis(a) determinant in the oviducal mucins of Xenopus tropicalis. FEBS Lett 554:330-6 (2003) PMID:14623089
